# IFN-II signalling
Organism: Homo sapiens
Source: CellChatDB v2

Ligand -> receptor pairs (+ joins subunits):
- IFNG -> IFNGR1+IFNGR2 (secreted signaling; KEGG: hsa04060)

Ligand-side genes: IFNG (Interferon gamma)
Receptor genes: IFNGR1 (Interferon gamma receptor 1); IFNGR2 (Interferon gamma receptor 2)